L-proline biosynthesis in Hydrogenobaculum sp. (strain Y04AAS1)

Class: Amino-acid biosynthesis

Sub-pathway: L-glutamate 5-semialdehyde from L-glutamate
Step 2 of 2: Gamma-glutamyl phosphate reductase, gene proA (HY04AAS1_0674), UniProt B4U8A0, EC 1.2.1.41
  L-glutamate 5-semialdehyde + phosphate + NADP(+) = L-glutamyl 5-phosphate + NADPH + H(+) [RHEA:19541]
  Location: Cytoplasm
  Function: Catalyzes the NADPH-dependent reduction of L-glutamate 5-phosphate into L-glutamate 5-semialdehyde and phosphate. The product spontaneously undergoes cyclization to form 1-pyrroline-5-carboxylate.
  Evidence for the pathway: by sequence model
